Pathway figure: ROS involved in vegetative apical meristem identity in the shoot apical meristem
Paper: Mechanisms of ROS Regulation of Plant Development and Stress Responses. Honglin Huang, et al. Front Plant Sci. 2019;10:800. PMC6603150, F1

Caption: ROS involved in vegetative apical meristem identity in the shoot apical meristem. WUS, WUSCHEL, a regulator maintaining stem cell identity in shoot apical meristem. and H2O2 activate and repress WUS activity to balance stem cell identity and differentiation, respectively. DCC1, a functional thioredoxin that inhibits the accumulation of ROS in the cell, and creates conditions for SAM formation. TCP, TEOSINTE BRANCHED/CYCLOIDEA/PCF, a transcriptional regulator of the cell cycle, is inhibited by higher ROS levels in the SAM. TCPox (TCP in oxidated state)/TCPred (TCP in reduced state) can be regulated by GRX (Glutaredoxin). FtSH4 (also named AtFTSH4), an ATP-dependent mitochondrial protease, associated with internal oxidative stress and mitochondrial function in the SAM. UPB1, transcription factor UPBEAT1, plays an important role in maintaining and H2O2 balance in the RAM. RSL4, ROOT HAIR DEFECTIVE SIXLIKE 4, a bHLH transcription factor, activates ROS-related gene expression and regulates root hair elongation. AIM1, ABNORMAL INFLORESCENCE MERISTEM, regulates ROS levels via the SA synthesis pathway in the RAM. APP1, Arabidopsis thaliana P-loop NTPase1, controls ROS homeostasis in the stem cell niche (SCN) of the root tip. VTC1, an Enzyme Involved in Ascorbate Biosynthesis, regulates H2O2 levels in the RAM. BRI1, BRASSINOSTEROID INSENSITIVE 1, and BZR1, BRASSINAZOLE-RESISTANT1, are modified by ROS. QC, quiescent center; BR, brassinosteroids; SA, salicylic acid; GR, glutathione reductase; RH, root hair. Arrows indicate positive regulation. Bars indicate negative regulation. Unbroken lines indicate direct regulation, and broken lines indicate unclear mechanism.
